alpha-tocopherol degradation (MetaCyc pathway; reactions matched in BKMS-react)

- leukotriene-B4 20-monooxygenase (EC 1.14.14.94) [Homo sapiens CYP4F2, CYP4F3; Mus musculus Cyp4f14]: alpha-tocopherol + reduced [NADPH-hemoprotein reductase] + dioxygen = 13'-hydroxy-alpha-tocopherol + oxidized [NADPH-hemoprotein reductase] + H2O
   note: natural substrates, generic, protein
   ids: MetaCyc RXN-11003
- no enzyme assigned: 13'-hydroxy-alpha-tocopherol = 5'-alpha-carboxylmethylbutylhydroxychroman
   note: This conversion represents a series of uncharacterized reactions that include dehydrogenation of |FRAME: CPD-11960| to a 13' carboxylate (probably via an aldehyde intermediate), followed by cycles of side chain β-oxidation to produce |FRAME: CPD-11961| |CITS: [19819327] [11997390]|.; natural substrates
   ids: MetaCyc RXN-11004
- no enzyme assigned: 5'-alpha-carboxylmethylbutylhydroxychroman = alpha-carboxyethylhydroxychroman
   note: This conversion represents one cycle of |FRAME: CPD-11961| side chain β-oxidation, producing |FRAME: CPD-11962| |CITS: [19819327] [17628169]|.; natural substrates
   ids: MetaCyc RXN-11005
Gene names in square brackets are Swiss-Prot proteins with that EC number.